Regulator: SSK22
Species: Saccharomyces cerevisiae S288C
Database: Saccharomyces Genome Database
Regulator gene: YCR073C, mitogen-activated protein kinase kinase kinase SSK22

Activated targets (1):
- HOG1 (YLR113W), mitogen-activated protein kinase HOG1: green fluorescent protein immunolocalization, cellular response to heat
